# SMAD3-SMAD4-cJUN complex

Organism: Homo sapiens
Source: CORUM
Purification: pull down
Reference: PMID 10220381

On TGF-beta treatment, Smad3 and Smad4 heteromerize and enter the nucleus, where they can associate with TGF-beta-responsive promoters by binding a discreet DNA sequence and/or AP-1 members bound to AP-1 sites on the same promoter.

Subunits (3):
- JUN (Jun proto-oncogene, AP-1 transcription factor subunit): Transcription factor Jun
- SMAD3 (SMAD family member 3): Mothers against decapentaplegic homolog 3
- SMAD4 (SMAD family member 4): Mothers against decapentaplegic homolog 4

Functions: nucleus; regulation of DNA-templated transcription; transforming growth factor beta receptor signaling pathway; regulation of RNA biosynthetic process
